pyrimidine deoxyribonucleosides salvage

Organism: Arabidopsis thaliana
Source: AraCyc 15.0

Steps:
1. H+ + H2O + 2'-deoxycytidine => 2'-deoxyuridine + ammonium (EC 3.5.4.5; CYTIDEAM-RXN)
   enzyme: cytidine deaminase, encoded by AT4G29640.1, AT4G29620.1, AT4G29610.1, AT4G29600.1, AT4G29570.1, AT4G29580.2, AT4G29630.1, AT4G29650.1; evidence: computational
   enzyme: deoxycytidine deaminase, encoded by AT2G19570.1; cofactors: Zn2+; inhibited by o-phenanthroline, ammonium (competitive), uridine (competitive); evidence: experimental, PMID 10469156
   enzyme: cytidine deaminase, encoded by AT2G19570.1; evidence: experimental, PMID 10024464
2. 2'-deoxyuridine + ATP => H+ + dUMP + ADP (EC 2.7.1.145, 2.7.1.21; DURIDKI-RXN)
   enzyme: 2'-deoxyuridine kinase, encoded by AT5G23070.1; Km 2'-deoxyuridine 6.6 µM; kcat 2'-deoxyuridine 0.045 /s; evidence: experimental, PMID 22897443
   enzyme: deoxynucleoside kinase, encoded by AT1G72040.1; evidence: computational
   enzyme: thymidine kinase, encoded by AT5G23070.1, AT3G07800.1; evidence: computational
   enzyme: 2'-deoxyuridine kinase, encoded by AT1G72040.1; Km 2'-deoxyuridine 561 µM; kcat 2'-deoxyuridine 0.23 /s; evidence: experimental, PMID 22897443
   enzyme: 2'-deoxyuridinee kinase, encoded by AT3G07800.1; Km 2'-deoxyuridine 15 µM; kcat 2'-deoxyuridine 1.5 /s; evidence: experimental, PMID 22897443
3. a 5,10-methylenetetrahydrofolate + dUMP => dTMP + a 7,8-dihydrofolate (EC 2.1.1.45; THYMIDYLATESYN-RXN)
   enzyme: dihydrofolate reductase/thymidylate synthase, encoded by AT4G34570.1, AT2G16370.1; evidence: computational
   enzyme: thymidylate synthase, encoded by AT2G21550.1; evidence: computational
   enzyme: thymidylate synthase, encoded by AT4G34570.1; evidence: computational, PMID 8374616
4. thymidine + ATP => H+ + dTMP + ADP (EC 2.7.1.145, 2.7.1.21; THYKI-RXN)
   enzyme: thymidine kinase, encoded by AT5G23070.1, AT3G07800.1; evidence: computational
5. 2'-deoxycytidine + a nucleoside triphosphate => dCMP + a nucleoside diphosphate + H+ (EC 2.7.1.74; DEOXYCYTIDINE-KINASE-RXN)
   enzyme: 2'-deoxycytidine kinase, encoded by AT1G72040.1; Km 2'-deoxycytidine 16.3 µM; kcat 2'-deoxycytidine 0.29 /s; evidence: experimental, PMID 22897443
   enzyme: deoxycytidine kinase, encoded by AT1G72040.1; evidence: computational
   follows step 1

Genes (15): AT4G29640, AT4G29620, CDA1, AT4G29610, AT4G29600, AT4G29570, AT4G29580, AT4G29630, AT4G29650, TK1b, dNK, TK1a, THY-2, AT2G21550, THY-1

Identifier: PWY-7199
Pathway class: Pyrimidine Nucleotide Salvage
Part of: superpathway of pyrimidine deoxyribonucleoside salvage
Linked pathways: dTMP -> pyrimidine deoxyribonucleotide phosphorylation; dCMP -> pyrimidine deoxyribonucleotide phosphorylation; thymidine -> transport; 2'-deoxycytidine -> transport
Evidence: experimental
References: PMID 7494863

Summary:
General Background

Deoxyribonucleotides are synthesised de novo at the diphosphate level through reduction of the 2’-hydroxyl group of the corresponding ribonucleotides (see pyrimidine deoxyribonucleotides de novo biosynthesis I). This reduction is mediated by the key enzyme ribonucleoside-diphosphate reductase.

The de novo synthesis of ribonucleotides is very expensive, and organisms have adapted to salvage potential precursors from their environment. Since nucleotides can not be imported into the cell due to the negative charge of the phosphate groups, salvage is limited to free bases and nucleosides. 

Salvage is very important for many types of organisms and cells. It has been shown that in quiescent or terminally differentiated mammalian cells, resting in the G0 phase, ribonucleotide reductase is not produced due to a block during transcription and the cells rely on salvage for deoxyribonucleotides for DNA repair [PMID 3044582, 1696835]. Similarly, the salvage pathway is the sole provider of deoxyribonucleotides to be used in DNA repair or mitochondrial DNA replication in G1 cells. Studies with the plant Arabidopsis thaliana showed that uracil salvage is necessary for early development [PMID 19563437] and that uridine salvage plays a crucial role in photoassimilate allocation and partioning [PMID 21828290].

The deoxyribonucleosides enter through the cell membrane by facilitated diffusion via a low affinity, high capacity, non-concentrative nucleoside carrier protein with a wide specificity, possessed by almost all animal cells [PMID 3048401]. The next step in the salvage pathway is the phosphorylation of the nucleosides to monophosphates. Once phosphorylation occurs, the nucleotides are trapped intracellularly due to their negative charge.

About This Pathway

Deoxyribonucleoside kinases salvage deoxyribonucleosides by phosphorylating them at the 5' position. The key enzymes in the salvage of pyrimidine deoxyribonucleosides are thymidine kinase (EC 2.7.1.21) (which also phosphorylates deoxyuridine) and deoxycytidine kinase (EC 2.7.1.74). This salvage pathway is well characterized in bacteria [PMID 402352], mammals [PMID 7494863], and plants [PMID 22897443].

Mammalian cells contain both of these kinases. In humans deoxycytidine kinase is encoded by the DCK gene, while two isozymes, encoded by TK1 and TK2, catalyze thymidine kinase activity [PMID 6281270, 8380161].

Arabidopsis thaliana posseses two thymidine kinase genes (TK1a and TK1b), and a broad substrate range deoxynucleoside kinase encoded by a single DNK gene that can phosphorylate both 2'-deoxyuridine and 2'-deoxycytidine [PMID 22897443].

Most eubacteria also employ this salvage pathway. However, some organisms, including Escherichia coli and Salmonella enterica enterica serovar Typhi, lack the enzyme that phosphorylates deoxycytidine. The yeast Saccharomyces cerevisiae does not have any deoxyribonucleoside kinases, and thus does not possess this pathway.

In addition to these two kinases, the pathway also shows how 2'-deoxycytidine can be salvaged for the synthesis of deoxythymidine nucleotides. This is enabled by deamination to 2'-deoxyuridine, followed by phosphorylation by thymidine kinase to form dUMP. The latter can be converted directly to dTMP by the action of thymidylate synthase (EC 2.1.1.45).
